Organisms with evidence: Arabidopsis thaliana col, Bacillus subtilis, Klebsiella oxytoca, Klebsiella pneumoniae, Lupinus luteus, Oryza sativa
Source: MetaCyc

Steps:
1. S-methyl-5'-thioadenosine + H2O => 5-(methylsulfanyl)-α-D-ribose + adenine (EC 3.2.2.9, 3.2.2.16)
   enzyme: 5'-methylthioadenosine nucleosidase [Campylobacter jejuni], encoded by pfs (Cj0117)
   enzyme: 5'-methylthioadenosine nucleosidase [Vibrio cholerae], encoded by mtnN (VC_2379)
   enzyme: 5'-methylthioadenosine nucleosidase [Helicobacter pylori], encoded by mqnB (HP_0089); inhibited by formycin A (irreversible), tris
   enzyme: MTA nucleosidase, gene not recorded (protein MTA nucleosidase subunit); inhibited by sinefungin, 3-deazaadenine, EHNA, adenine (competitive), (S)-9-(2,3-dihydroxypropyl)-adenine, adenosine 5'-carboxamide, decoyinine
   enzyme: 5'-methylthioadenosine nucleosidase [Klebsiella pneumoniae], encoded by mtnN (Q9R4A1)
   enzyme: 5'-methylthioadenosine nucleosidase [Bacillus subtilis], encoded by mtnN (BSU27270)
   enzyme: 5'-methylthioadenosine nucleosidase [Escherichia coli], encoded by mtn (b0159); inhibited by S-adenosyl-L-homocysteine, 5'-(p-nitrophenyl)thioadenosine (competitive), 5'-n-propylthioadenosine; located in cytosol
   enzyme: 5'-methylthioadenosine nucleosidase [Escherichia coli ATCC 25922], encoded by mtnN (C3TPS2)
2. ATP + 5-(methylsulfanyl)-α-D-ribose => H+ + ADP + S-methyl-5-thio-α-D-ribose 1-phosphate (EC 2.7.1.100)
   enzyme: MTR kinase, gene not recorded; inhibited by S-adenosyl-L-homocysteine, 4-(methylsulfanyl)-2-oxobutanoate, p-hydroxymercuribenzoate (irreversible), ADP, adenine
   enzyme: 5'-methylthioribose kinase [Klebsiella pneumoniae], encoded by mtnK (Q9F0P1)
   enzyme: MTR kinase [Oryza sativa], encoded by MTK1 (Os04g0669800)
   enzyme: MTR kinase [Escherichia coli ATCC 25922], encoded by mtnK (A0A066SUF2)

Genes (6): pfs, mtnN, mqnB, mtn, mtnK, MTK1

The pathway described above is: S-methyl-5'-thioadenosine degradation I

Identifier: PWY-6754
Pathway class: S-methyl-5'-thioadenosine Degradation
Part of: L-methionine salvage cycle II (plants); L-methionine salvage cycle I (bacteria and plants)
Linked pathways: S-methyl-5'-thioadenosine -> spermine biosynthesis -> spermidine biosynthesis I
Expected taxonomic range: Archaea; Bacteria; Embryophyta
Key reactions: MTR kinase
References: PMID 8694776, 2854458, 12022921

Summary:
General Background

S-methyl-5'-thioadenosine (MTA) is a side product in the biosynthesis of several important compounds. An important case is polyamine synthesis, where L-methionine is consumed through the utilization of S-adenosyl-L-methionine (SAM) in a reaction that releases MTA (see the pathway superpathway of polyamine biosynthesis II). MTA is a strong inhibitor of polyamine biosynthesis and transmethylation reactions, and its concentration needs to be tightly regulated.

Another example is found in the pathogen Pseudomonas aeruginosa, where MTA is a by product in the synthesis of the autoinducer compounds PAI-1 and PAI-1-2 (see autoinducer AI-1 biosynthesis).

To ensure that the pathways that produce MTA as a byproduct are not blocked, the organism must remove this compound. The most common way of achieving it is through the methionine salvage pathway, in which MTA is recycled through a series of reactions back to AMP and L-methionine. While the methionine salvage pathway is widely conserved, its initial steps, converting MTA to S-methyl-5-thio-α-D-ribose 1-phosphate, differ among microorganisms and plants (such as the bacteria Klebsiella pneumoniae [PMID 8694776] and Bacillus subtilis [PMID 12022921]), protozoans (such as Giardia intestinalis and Plasmodium falciparum [PMID 2854458]) and mammalian cells. The different routes employed by these organisms are described in the different pathways under S-methyl-5'-thioadenosine Degradation.

About This Pathway

This pathway is found mostly in bacteria and plants. In it MTA is degraded to S-methyl-5-thio-α-D-ribose 1-phosphate (MTRP) in two steps; MTA is initially cleaved to adenine and S-methyl-5-thio-D-ribose (MTR) by 5'-methylthioadenosine nucleosidase, followed by phosphorylation of MTR to MTRP by 5'-methylthioribose kinase.
